One subsystem of Moore2023 - Gloeocapsopsis dulcis model  (BioModels MODEL2303050001), a genome-scale metabolic model of Gloeocapsopsis dulcis: 6 reactions.
The model assigns no subsystems; reactions are grouped by the KEGG pathway of their KEGG reaction, so a group may be only a fragment of its pathway.

reaction | equation | compartment | EC | gene rule | PMID
UDP-N-acetylmuramate:L-alanine ligase (ADP-forming) | ATP + L-Alanine + UDP-MurNAc -> ADP + Phosphate + H+ + UDP-N-acetylmuramoyl-L-alanine | cytosol | 6.3.2.8 | - | -
UDP-N-acetylmuramoyl-L-alanine:D-glutamate ligase(ADP-forming) | ATP + D-Glutamate + UDP-N-acetylmuramoyl-L-alanine -> ADP + Phosphate + H+ + UDP-N-acetylmuramoyl-L-alanyl-D-glutamate | cytosol | 6.3.2.9 | - | -
L-Glutamine amidohydrolase | H2O + L-Glutamine -> NH3 + L-Glutamate | cytosol | 3.5.1.2, 3.5.1.38, 6.3.5.5, 6.3.5.4 | - | -
glutamate racemase | L-Glutamate <-> D-Glutamate | cytosol | 5.1.1.3 | - | -
L-Glutamate:NADP+ oxidoreductase (deaminating) | H2O + NADP + L-Glutamate -> NADPH + NH3 + 2-Oxoglutarate + H+ | cytosol | 1.4.1.4, 1.4.1.3 | - | -
L-Glutamate:NAD+ oxidoreductase (deaminating) | H2O + NAD + L-Glutamate <-> NADH + NH3 + 2-Oxoglutarate + H+ | cytosol | 1.4.1.4, 1.4.1.2, 1.4.1.3 | - | -

Subsystem: D-Glutamine and D-glutamate metabolism